MNXR145182: GcpE protein; nuclear gene for chloroplast product

Reaction: 2-C-methyl-D-erythritol 2,4-cyclic diphosphate + Protein dithiol = (2E)-4-hydroxy-3-methylbut-2-enyl diphosphate + H(+) + Protein disulfide + H2O
Mass and charge balanced.
Compounds:
- 2-C-methyl-D-erythritol 2,4-cyclic diphosphate (MNXM1168; chebi:58483), C5H10O9P2, charge -2, SMILES C[C@@]1(CO)OP(=O)([O-])OP(=O)([O-])OC[C@H]1O
- Protein dithiol (MNXM727373; keggC:C02315), C7H11N3O3S2*2, charge 0, SMILES [*]NC(=O)[C@@H](CS)NC(=O)[C@@H](CS)NC([*])=O
- (2E)-4-hydroxy-3-methylbut-2-enyl diphosphate (MNXM1370498; chebi:128753), C5H9O8P2, charge -3, SMILES C/C(=C\COP(=O)([O-])OP(=O)([O-])[O-])CO
- H(+) (MNXM1; mnx:PROTON), H, charge 1, SMILES [H+]
- Protein disulfide (MNXM727363; keggC:C02582), C7H9N3O3S2*2, charge 0, SMILES [*]NC(=O)[C@H]1CSSC[C@@H](NC([*])=O)C(=O)N1
- H2O (WATER; mnx:WATER), H2O, charge 0, SMILES [H]O[H]
EC numbers: 1.17.4.3 (Transferred entry: 1.17.7.1)

The same reaction in each source database:
- ModelSEED rxn06991 (GcpE protein; nuclear gene for chloroplast product; (E)-4-hydroxy-3-methylbut-2-en-1-yl-diphosphate:protein-disulfide; 4-hydroxy-3-methylbut-2-en-1-yl diphosphate synthase; GcpE protein; R_R05883_c; gene for chloroplast product; oxidoreductase (hydrating)): 2-C-methyl-D-erythritol2-4-cyclodiphosphate + Protein dithiol = H2O + 1-Hydroxy-2-methyl-2-butenyl 4-diphosphate + Protein disulfide
- ModelSEED rxn34602 (4-hydroxy-3-methylbut-2-en-1-yl diphosphate synthase; (E)-4-hydroxy-3-methylbut-2-en-1-yl-diphosphate:protein-disulfide; GcpE protein; R_HDS; gene for chloroplast product; oxidoreductase (hydrating)): 2-C-methyl-D-erythritol2-4-cyclodiphosphate + Protein dithiol = H2O + 1-Hydroxy-2-methyl-2-butenyl 4-diphosphate + Protein disulfide
